ginkgetin
Mus musculus, Comparative Toxicogenomics Database, MeSH C077458

Ginkgetin results in decreased expression of protein:
- Ftl1 (PMID 25968939)

Ginkgetin results in increased expression of protein:
- Tfrc (PMID 25968939)

Interactions in context:
- ginkgetin inhibits the reaction [1-Methyl-4-phenyl-1,2,3,6-tetrahydropyridine results in increased expression of BAX protein] (PMID 25968939)
- ginkgetin inhibits the reaction [1-Methyl-4-phenyl-1,2,3,6-tetrahydropyridine results in decreased expression of BCL2 protein] (PMID 25968939)
- ginkgetin inhibits the reaction [1-Methyl-4-phenyl-1,2,3,6-tetrahydropyridine results in decreased expression of TH protein] (PMID 25968939)

Effects on cell and tissue processes:
- [ginkgetin binds to Iron] inhibits the reaction [1-Methyl-4-phenyl-1,2,3,6-tetrahydropyridine results in decreased multicellular organismal iron ion homeostasis], in Serum (PMID 25968939)
- [ginkgetin binds to Iron] inhibits the reaction [[1-Methyl-4-phenyl-1,2,3,6-tetrahydropyridine results in decreased multicellular organismal iron ion homeostasis] which results in increased abundance of Iron], in Serum (PMID 25968939)
- ginkgetin inhibits the reaction [1-Methyl-4-phenyl-1,2,3,6-tetrahydropyridine results in decreased multicellular organismal iron ion homeostasis], in Serum (PMID 25968939)
- ginkgetin inhibits the reaction [[1-Methyl-4-phenyl-1,2,3,6-tetrahydropyridine results in decreased multicellular organismal iron ion homeostasis] which results in increased abundance of Iron], in Serum (PMID 25968939)
- ginkgetin inhibits the reaction [1-Methyl-4-phenyl-1,2,3,6-tetrahydropyridine results in increased positive regulation of apoptotic process], in Substantia Nigra (PMID 25968939)
- ginkgetin inhibits the reaction [1-Methyl-4-phenyl-1,2,3,6-tetrahydropyridine results in increased positive regulation of apoptotic process], in Corpus Striatum (PMID 25968939)
- ginkgetin inhibits the reaction [1-Methyl-4-phenyl-1,2,3,6-tetrahydropyridine results in decreased positive regulation of superoxide dismutase activity], in Corpus Striatum (PMID 25968939)
